One subsystem of Canto-Encalada2022-FBA of simultaneous degradation of ammonia and pollutants (BioModels BIOMD0000001061), a genome-scale metabolic model of Nitrosomonas europaea: 4 reactions and 6 genes.
The model assigns no subsystems; reactions are grouped by the KEGG pathway of their KEGG reaction, so a group may be only a fragment of its pathway.

1. HCO3 equilibration reaction, EC 4.2.1.1
   CO2 + H2O ⇌ Bicarbonate + H+  (cytosol)
   Genes: (ALW85_RS03185 and ALW85_RS10025) or ALW85_RS06265

2. Glutamine synthetase, EC 6.3.1.2
   ATP + L-Glutamate + Ammonium → ADP + L-Glutamine + H+ + Phosphate  (cytosol)
   Genes: ALW85_RS02665

3. Glutamate synthase (NADPH), EC 1.4.1.13
   2-Oxoglutarate + L-Glutamine + H+ + NADPH → 2 L-Glutamate + NADP+  (cytosol)
   Genes: ALW85_RS04490

4. Glutamate dehydrogenase (NADP), EC 1.4.1.13, 1.4.1.3, 1.4.1.4
   L-Glutamate + H2O + NADP+ ⇌ 2-Oxoglutarate + H+ + NADPH + Ammonium  (cytosol)
   Genes: ALW85_RS04490 or ALW85_RS08435

Subsystem: Nitrogen metabolism